# SCNN1A (sodium channel epithelial 1 subunit alpha)

Organism: Homo sapiens
Source: PhosphoSitePlus regulatory sites

Modified sites with a known effect (1):
- T663 phosphorylation: SAGASSStCPLGGP_ | function: intracellular localization | PMID 17596527

Protein type: Channel, sodium; Membrane protein, integral; Membrane protein, multi-pass; Transporter, ion channel
UniProt: P37088
